Organism: Blastomyces dermatitidis ER-3
EC: 3.4.11.9
Specific function: Catalyzes the removal of a penultimate prolyl residue from the N-termini of peptides.
Domains: Peptidase_M24 (PF00557), Creatinase_N (PF01321), Peptidase_M24_C (PF16188)

## Associated metabolites
Prolyl; Tripeptide

## Gene Ontology
Molecular function: metal ion binding; metalloaminopeptidase activity

## References
PMID 26439490

Protein: Probable Xaa-Pro aminopeptidase P (gene AMPP, UniProt C5GXZ9, HMDBP14091); also called AMPP, Aminopeptidase P, Aminoacylproline aminopeptidase, Prolidase